TRNA-queuosine biosynthesis in Hydrogenovibrio crunogenus (strain DSM 25203 / XCL-2) (Thiomicrospira crunogena)

Class: tRNA modification

Member: S-adenosylmethionine:tRNA ribosyltransferase-isomerase, gene queA (Tcr_1334), UniProt Q31FZ4, EC 2.4.99.17
  7-aminomethyl-7-carbaguanosine(34) in tRNA + S-adenosyl-L-methionine = epoxyqueuosine(34) in tRNA + adenine + L-methionine + 2 H(+) [RHEA:32155]
  Location: Cytoplasm
  Evidence for the pathway: by sequence model
Member: NADPH-dependent 7-cyano-7-deazaguanine reductase, gene queF (Tcr_2191), UniProt Q31DJ4, EC 1.7.1.13
  7-aminomethyl-7-carbaguanine + 2 NADP(+) = 7-cyano-7-carbaguanine + 2 NADPH + 3 H(+) [RHEA:13409]
  Location: Cytoplasm
  Evidence for the pathway: by sequence model
Member: Queuine tRNA-ribosyltransferase, gene tgt (Tcr_1333), UniProt Q31FZ5, EC 2.4.2.29
  7-aminomethyl-7-carbaguanine + guanosine(34) in tRNA = 7-aminomethyl-7-carbaguanosine(34) in tRNA + guanine [RHEA:24104]
  Cofactors: Zn(2+)
  Evidence for the pathway: by sequence model
